Pathway figure: Simplified models depicting the roles of gonadotropin-release hormone (Gnrh) and the kisspeptins (Kiss) in the control of vertebrate reproduction
Paper: Facing the Challenges of Neuropeptide Gene Knockouts: Why Do They Not Inhibit Reproduction in Adult Teleost Fish?. Vance L. Trudeau. Front Neurosci. 2018;12:302. PMC5943551, Figure 1

Caption: Simplified models depicting the roles of gonadotropin-release hormone (Gnrh) and the kisspeptins (Kiss) in the control of vertebrate reproduction. (A) In rodent model species, the Gnrh neuronal system is typically viewed as the key integrator of multiple stimulatory and inhibitory inputs that control Gnrh pulsatility, Lh synthesis and the Lh surge in females. Gnrh neurons project to and release the Gnrh peptide into the median eminence (ME). The hypothalamo-hypophysial portal blood transports Gnrh (and other neuropeptides and neurotransmitters) to the anterior pituitary where gonadotrophs are randomly distributed. Specific populations of Kiss-expressing neurons control specific populations of Gnrh neurons. The Kiss-Gnrh pathway is shown as a functional unit framed with a box. In this context, the Kiss and Gnrh systems are in series. Numerous other neuropeptides and neurotransmitters (Nx; for simplicity, depicted as a single input) are important for the control of Gnrh, kisspeptin and, ultimately Lh release and gonadal function. Gonadal steroids such as estradiol-17β (E2) exert both positive and negative feedback at the levels of hypothalamus and pituitary. Elimination of either Gnrh or Kiss blocks reproduction in a mammal. Experimental data have delineated this essentiality of Gnrh and Kiss in the control of Lh release in mammalian species. (B) In teleost fish, the ME has been lost to varying degrees during the course of evolution, and alternatively there is extensive direct innervation of gonadotrophs in the highly regionalized pars distalis of the anterior pituitary. The hypophysiotropic Gnrh neuronal system in teleosts is considered as a key element in the multifactorial direct control of Lh synthesis and release. The role of Kiss is less clear. There is little anatomical evidence supporting the existence of Kiss projections to Gnrh neuronal cell bodies, and Gnrh neurons in teleosts do not express Gpr54. On the other hand, Kiss fibers and Gnrh fibers share a close relationship in the pars distalis. In this context, the Kiss and Gnrh systems (and many others) are in parallel. Gonadal steroids such as E2 exert both positive and negative feedback at the levels of telencephalic preoptic area-hypothalamus and pituitary. Knockout of either Gnrh or Kiss does not block reproduction in a fish. Experimental data have delineated that Gnrh and Kiss are therefore dispensible for reproductive control in zebrafish. Numerous other neurons producing neuropeptides and neurotransmitters (Nx; depicted as multiple inputs. See also Table ) are important for the control of Gnrh, Kiss and additionally, project to the anterior pituitary for the direct control of Lh and, in turn, gonadal function.
